Candidate Homo sapiens genes, from OCR of the figure and alias matching: MTOR, ATG13, TGM2, SQSTM1, ATG7, NBR1

Caption: Diagram of the mechanism of 18β-glycyrrhetinic acid therapy for gastric cancer cells. 18β-GRA: 18β-glycyrrhetinic acid; mTOR: Mammalian target of rapamycin; Bcl-2: B-cell lymphoma 2; NBR1: Neighbor of BRCA1 gene 1; PE: Phosphatidylethanolamine.
Paper: 18β-glycyrrhetinic acid inhibits proliferation of gastric cancer cells through regulating the miR-345-5p/TGM2 signaling pathway. Xia Li, et al. World J Gastroenterol. 2023 Jun 21;29(23):3622-3644. PMC10311615, F11
Pathway figure: 18Beta-glycyrrhetinic acid inhibits proliferation of gastric cancer cells through regulating the miR-345-5p/TGM2 signaling pathway
